Reaction: Dec-9-enoyl-[acyl-carrier protein] (MNXM1133743) + 2 a reduced ferredoxin [iron-sulfur] cluster (MNXM169) + O2 (MNXM735438) = Dec-9-ynoyl-[acyl-carrier protein] (MNXM1133748) + 2 an oxidized ferredoxin [iron-sulfur] cluster (MNXM178) + 2 H2O (WATER)
Not balanced or not checked.
Compounds:
- Dec-9-enoyl-[acyl-carrier protein] (MNXM1133743; keggC:C22343), C10H17OS*, charge 0, SMILES [*]SC(=O)CCCCCCCC=C
- a reduced ferredoxin [iron-sulfur] cluster (MNXM169; metacycM:Reduced-ferredoxins), Fe2S2*8, charge 1, SMILES [*][*][Fe+2]1([*][*])[S-2][Fe+3]([*][*])([*][*])[S-2]1
- O2 (MNXM735438; chebi:15379), O2, charge 0, SMILES O=O
- Dec-9-ynoyl-[acyl-carrier protein] (MNXM1133748; keggC:C22354), C10H15OS*, charge 0, SMILES [*]SC(=O)CCCCCCCC#C
- an oxidized ferredoxin [iron-sulfur] cluster (MNXM178; metacycM:Oxidized-ferredoxins), Fe2S2*8, charge 2, SMILES [*][*][Fe+3]1([*][*])[S-2][Fe+3]([*][*])([*][*])[S-2]1
- H2O (WATER; mnx:WATER), H2O, charge 0, SMILES [H]O[H]

The same reaction in each source database:
- KEGG: Dec-9-enoyl-[acyl-carrier protein] + 2 Reduced ferredoxin + Oxygen + 2 H+ <=> Dec-9-ynoyl-[acyl-carrier protein] + 2 Oxidized ferredoxin + 2 H2O

Names: decanoyl-[acyl-carrier protein] acetylenase
EC numbers: 1.14.19.78 (decanoyl-[acyl-carrier protein] acetylenase)
Source identifiers: KEGG R12717
MetaNetX MNXR192790
